monodansylcadaverine
Homo sapiens, Comparative Toxicogenomics Database, MeSH C008542

Monodansylcadaverine results in decreased expression of protein:
- BAD, BIRC5, GSK3B (PMID 16170020)

Monodansylcadaverine results in decreased phosphorylation of protein:
- AKT1 (PMID 16170020)

Monodansylcadaverine results in increased expression of protein:
- BCL2L11 (PMID 16170020)

Monodansylcadaverine results in decreased activity of protein:
- TGM2 (PMID 16382148)

Interactions in context:
- monodansylcadaverine inhibits the reaction [IGF1 protein results in increased abundance of Reactive Oxygen Species] (PMID 20733350)
- monodansylcadaverine inhibits the reaction [[IGF1 protein results in increased abundance of Reactive Oxygen Species] which results in increased expression of ZNF143 protein] (PMID 20733350)

Effects on cell and tissue processes:
- 4,6-dimorpholino-N-(4-nitrophenyl)-1,3,5-triazin-2-amine inhibits the reaction [[hydroquinone results in increased autophagy] which results in increased abundance of monodansylcadaverine], in Spleen, Lymphocytes, Cell Line (PMID 37148176)
- 4-phenylbutyric acid inhibits the reaction [[hydroquinone results in increased autophagy] which results in increased abundance of monodansylcadaverine], in Spleen, Lymphocytes, Cell Line (PMID 37148176)
- Acetylcysteine inhibits the reaction [[hydroquinone results in increased autophagy] which results in increased abundance of monodansylcadaverine], in Spleen, Lymphocytes, Cell Line (PMID 37148176)
- ATF6 protein affects the reaction [[hydroquinone results in increased autophagy] which results in increased abundance of monodansylcadaverine], in Spleen, Lymphocytes, Cell Line (PMID 37148176)
- Chloroquine inhibits the reaction [[hydroquinone results in increased autophagy] which results in increased abundance of monodansylcadaverine], in Spleen, Lymphocytes, Cell Line (PMID 37148176)
- [hydroquinone results in increased autophagy] which results in increased abundance of monodansylcadaverine, in Spleen, Lymphocytes, Cell Line (PMID 37148176)
- [olaquindox results in increased autophagy] which results in increased abundance of monodansylcadaverine, in Hep G2 Cells (PMID 25042557)
- Sirolimus promotes the reaction [[hydroquinone results in increased autophagy] which results in increased abundance of monodansylcadaverine], in Spleen, Lymphocytes, Cell Line (PMID 37148176)
- bafilomycin A1 inhibits the reaction [[[Hydroxychloroquine results in increased vesicle organization] which results in increased cytoplasmic vesicle] which results in increased uptake of monodansylcadaverine], in HeLa Cells (PMID 12813466)
- [[Hydroxychloroquine results in increased vesicle organization] which results in increased cytoplasmic vesicle] which results in increased uptake of monodansylcadaverine, in HeLa Cells (PMID 12813466)
